A proposed pathway of DOCK1 in the regulation of growth and motility of CLBC cells
DOCK1 Regulates Growth and Motility through the RRP1B-Claudin-1 Pathway in Claudin-Low Breast Cancer Cells. Shih-Kai Chiang, et al. Cancers (Basel). 2019 Nov;11(11):1762. PMC6896004, F9

Candidate Homo sapiens genes, from OCR of the figure and alias matching: DOCK1, RAC2, RAC1, RRP1B
